Pathway figure: Crystal structure of mevalonate 3,5-bisphosphate decarboxylase reveals insight into the evolution of decarboxylases in the mevalonate metabolic pathways
Paper: Crystal structure of mevalonate 3,5-bisphosphate decarboxylase reveals insight into the evolution of decarboxylases in the mevalonate metabolic pathways. Mizuki Aoki, et al. J Biol Chem. 2022 Jul;298(7):102111. PMC9254496, F1
Automatic matches of the figure's words to Homo sapiens gene names (unchecked): MVK, DMD, KLHL27

Caption: DMD homolog enzymes involved in the known MVA pathways. Enzyme reactions of a part of the eukaryotic MVA pathway, the Thermoplasma-type MVA pathway, and the haloarchaea-type MVA pathway, from MVA to IPP are indicated. Upstream reactions from acetyl-CoA to MVA and the final isomerase reaction from IPP to DMAPP are omitted for sake of simplicity. The reactions catalyzed by the DMD homologs are boxed. The archeal MVA pathway, which does not involve DMD homologs, was omitted. DMAPP, dimethylallyl diphosphate; DMD, diphosphomevalonate decarboxylase; IPP, isopentenyl diphosphate; MVA, mevalonate.
